# yajQ

Organism: Escherichia coli K-12 MG1655
Source: RegulonDB 14.5
Location: 444683-445174, forward strand
Promoter sequences: the transcription start is the capital letter

Genes in order:
1. yajQ (b0426): nucleotide binding protein YajQ

Transcription units:
- yajQ, from promoter yajQp, start -25 from yajQ, sequence aagggatacgtcctggtgcaggactgtcggttatttaactttgcgggtattatgcttcgcAtcaaaaatgaagggagagga. Weak evidence.
